GCKR (Homo sapiens): relations recorded in Comparative Toxicogenomics Database
Pathway Commons computed the links between genes from records about chemicals. Many just mean that two genes share a chemical or a treatment in the cited papers.

GCKR has its expression controlled by INS; PPARA [PMID 19710929].
GCKR is affected by (+)-catechin [PMID 24763279]; 2,3,7,8-tetrachlorodibenzodioxine [PMID 20106945, 21632981, 26238291]; BKM120 [PMID 36139627]; S-(1,2-dichlorovinyl)-L-cysteine [PMID 35811015]; aflatoxin B1 [PMID 19770486, 20106945, 27153756]; aldehyde [PMID 25014914]; azathioprine [PMID 22623647]; benzo[a]pyrene [PMID 19770486, 20106945, 21632981, 22316170, 26238291, 27901495 and 1 more]; bisphenol A [PMID 25181051, 30903817]; butanal [PMID 26079696]; cadmium atom [PMID 35301059]; copper(II) sulfate [PMID 19549813]; cyclosporin A [PMID 19770486, 20106945, 25562108, 27989131]; ethylparaben [PMID 37690743]; lipopolysaccharide [PMID 35811015]; metformin [PMID 33651899]; paracetamol [PMID 29067470, 33387578]; pentanal [PMID 26079696]; pirinixic acid [PMID 19710929]; propanal [PMID 26079696]; quercetin [PMID 21632981]; quinolin-8-ol [PMID 21632981]; sodium arsenite [PMID 29301061, 29361514]; sotorasib [PMID 36139627]; trametinib [PMID 36139627].
GCKR is affected by urethane [PMID 28818685]; valproic acid [PMID 29154799]; vanillic acid [PMID 33651899].